Organism: Candida albicans (strain SC5314 / ATCC MYA-2876) (Yeast)

Sub-pathway: alpha-D-mannose 1-phosphate from D-fructose 6-phosphate
Step 1 of 2: Mannose-6-phosphate isomerase, gene PMI1 (CAALFM_C209640WA), UniProt P34948, EC 5.3.1.8
  D-mannose 6-phosphate = D-fructose 6-phosphate [RHEA:12356] PMID:8180205
  Cofactors: Zn(2+)
  Location: Cytoplasm
  Function: Involved in the synthesis of the GDP-mannose and dolichol-phosphate-mannose required for a number of critical mannosyl transfer reactions.
Step 2 of 2: Phosphomannomutase, gene PMM1 (CAALFM_C102480WA), UniProt P31353, EC 5.4.2.8
  alpha-D-mannose 1-phosphate = D-mannose 6-phosphate [RHEA:11140] PMID:1473182
  Location: Cytoplasm
  Function: Involved in the synthesis of the GDP-mannose and dolichol-phosphate-mannose required for a number of critical mannosyl transfer reactions.

Sub-pathway: GDP-alpha-D-mannose from alpha-D-mannose 1-phosphate (GTP route)
Step 1 of 1: Mannose-1-phosphate guanyltransferase, gene MPG1 (CAALFM_C307950CA), UniProt O93827, EC 2.7.7.13
  alpha-D-mannose 1-phosphate + GTP + H(+) = GDP-alpha-D-mannose + diphosphate [RHEA:15229] PMID:10913825
  Location: Cytoplasm
  Function: Involved in cell wall synthesis where it is required for glycosylation. Involved in cell cycle progression through cell-size checkpoint (By similarity).

Pathway: GDP-alpha-D-mannose biosynthesis (nucleotide-sugar biosynthesis) in Candida albicans (strain SC5314 / ATCC MYA-2876) (Yeast).
